MED6
Organism: Homo sapiens

Complexes listed under this subunit:
1. Srb4: MED6, MED11 [Compleat; PMID 11555651]
2. Medc: MED7, MED6, MED21, MED10, MED11 [Compleat; PMID 11383511]
3. CDK8-MED6-PARP1 complex: MED6, PARP1, CDK8 [CORUM, Compleat; PMID 15808511]
4. CCNC-CDK8-MED1-MED6-MED7 xcomplex: MED7, MED6, CCNC, CDK8, MED1 [CORUM, Compleat; PMID 15808511]
5. Mediator complex: MED24, MED6, CCNC, CDK8, MED1, MED12L, MED12, CDK19, MED23, THRAP3, MED16 [Compleat; PMID 11934987]